PCBP2: pathway-derived functional interactions
Reactome functional interaction network. Organism: Homo sapiens.

- PCBP2 acts on [catalysis, same complex, shared input] ACIN1, AQR, BCAS2, BUD13, BUD31, C9ORF78, CACTIN, CASC3, CCAR1, CCDC12, CDC40, CDC5L, CHERP, CRNKL1, CTNNBL1, CWC15, CWC22, CWC25, CWC27, DDX41, DDX42, DDX46, DHX16, DHX35, DHX38, DHX8, DNAJC8, EIF4A3, FAM32A, FAM50A, GPATCH1, GPKOW, HSPA8, ISY1, LENG1, MAGOH, MAGOHB, MFAP1, NKAP, NSRP1, PHF5A, PLRG1, PNN, PPIE, PPIG, PPIL1, PPIL2, PPIL3, PPIL4, PPP1R8, PPWD1, PRCC, PRKRIP1, PRPF18, PRPF19, PRPF38A, PUF60, RBM17, RBM22, RBM5, RBM8A, RBMX2, RNF113A, RNPS1, SAP18, SDE2, SF3A1, SF3A2, SF3A3, SF3B1, SF3B2, SF3B3, SF3B4, SF3B5, SF3B6, SLU7, SMNDC1, SNIP1, SNRPA1, SNRPB2, SNRPN, SNW1, STEEP1, SYF2, TCERG1, U2SURP, UBL5, UPF3B, WBP4, WDR70, XAB2, YJU2, ZMAT2, ZNF830.
- PCBP2 acts on [catalysis, shared input] CWF19L2, GCFC2, TFIP11.
- PCBP2 acts on and is acted on by [catalysis, same complex, shared input] DHX15, PQBP1, SNRPB, SNRPD1, SNRPD2, SNRPD3, SNRPE, SNRPF, SNRPG, WBP11.
- PCBP2 is acted on by [catalysis, same complex, shared input] ITCH.
- PCBP2 is acted on by [expression control] CTCF, SP2.
- PCBP2 is functionally linked, without direction, to [same complex, shared input] ALYREF, DDX23, DDX39B, DDX5, DHX9, EFTUD2, GTF2F1, GTF2F2, HTATSF1, IFIH1, IK, LSM2, LSM3, LSM4, LSM5, LSM6, LSM7, LSM8, LUC7L3, MAVS, MTREX, NCBP1, NCBP2, POLR2A, POLR2B, POLR2C, POLR2D, POLR2E, POLR2F, POLR2G, POLR2H, POLR2I, POLR2J, POLR2K, POLR2L, PPIH, PRP4K, PRPF3, PRPF31, PRPF4, PRPF40A, PRPF6, PRPF8, RBM25, RBM39, RBM42, RBM7, RIGI, RNF135, SART1, SF1, SMU1, SNRNP200, SNRNP27, SNRNP40, SNRNP70, SNRPA, SNRPC, SNU13, SRRM1, SRRM2, SRRT, SUGP1, TRIM25, TRIM4, TXNL4A, U2AF1, U2AF1L4, U2AF2, USP39.
- PCBP2 is functionally linked, without direction, to [same complex] CD2BP2, CLP1, CPSF1, CPSF2, CPSF3, CPSF4, CPSF6, CPSF7, CSTF1, CSTF2, CSTF2T, CSTF3, ELAVL1, ELAVL2, FIP1L1, FUS, HNRNPA0, HNRNPA1, HNRNPA2B1, HNRNPA3, HNRNPC, HNRNPD, HNRNPF, HNRNPH1, HNRNPH2, HNRNPK, HNRNPL, HNRNPM, HNRNPR, HNRNPU, HNRNPUL1, NUDT21, PABPN1, PAPOLA, PCBP1, PCF11, PTBP1, RBMX, SRSF1, SRSF11, SRSF2, SRSF3, SRSF4, SRSF5, SRSF6, SRSF7, SRSF9, SYMPK, WDR33, YBX1.